Pathway figure: De novo production of PGF2A in Y. lipolytica
Paper: Improved de novo production of prostaglandin F2α from glucose with engineered Yarrowia lipolytica strains. Guo-Wei He, et al. Commun Biol. 2026;9(NA). PMC12902010, F3
Candidate Homo sapiens genes, from OCR of the figure and alias matching: MMP12, ACOT7, DECR1, AKR1C3, ABCC6, FOXC1, PAK3, PGF

Caption: A Diagram of the PGF2α biosynthetic pathway in Y. lipolytica using glucose. B PGF2α production by the engineered Y. lipolytica strains harboring ∆-8 desaturase from different organisms. Pairwise comparisons are analyzed by Student’s t-test. ***P < 0.001. n = 3
